Pathway: protein ubiquitination
Organism: Triticum aestivum (Wheat)

Class: Protein modification

Member: Ubiquitin-activating enzyme E1 1, gene UBA1, UniProt P20973, EC 6.2.1.45
  ATP + ubiquitin + [E1 ubiquitin-activating enzyme]-L-cysteine = AMP + diphosphate + S-ubiquitinyl-[E1 ubiquitin-activating enzyme]-L-cysteine. PMID:1634524
  Evidence for the pathway: experimental (PMID:1634524)
Member: Ubiquitin-activating enzyme E1 2, gene UBA2, UniProt P31251, EC 6.2.1.45
  ATP + ubiquitin + [E1 ubiquitin-activating enzyme]-L-cysteine = AMP + diphosphate + S-ubiquitinyl-[E1 ubiquitin-activating enzyme]-L-cysteine.
  Evidence for the pathway: by similarity
Member: Ubiquitin-activating enzyme E1 3, gene UBA3, UniProt P31252, EC 6.2.1.45
  ATP + ubiquitin + [E1 ubiquitin-activating enzyme]-L-cysteine = AMP + diphosphate + S-ubiquitinyl-[E1 ubiquitin-activating enzyme]-L-cysteine. PMID:1634524
  Function: Activates ubiquitin by first adenylating its C-terminal glycine residue with ATP, and thereafter linking this residue to the side chain of a cysteine residue in E1, yielding a ubiquitin-E1 thioester and free AMP.
  Evidence for the pathway: experimental (PMID:1634524)
Member: Ubiquitin-conjugating enzyme E2 2, gene UBC2, UniProt P25866, EC 2.3.2.23
  S-ubiquitinyl-[E1 ubiquitin-activating enzyme]-L-cysteine + [E2 ubiquitin-conjugating enzyme]-L-cysteine = [E1 ubiquitin-activating enzyme]-L-cysteine + S-ubiquitinyl-[E2 ubiquitin-conjugating enzyme]-L-cysteine.
  Evidence for the pathway: by sequence model
Member: Ubiquitin-conjugating enzyme E2-23 kDa, gene UBC4, UniProt P16577, EC 2.3.2.23
  S-ubiquitinyl-[E1 ubiquitin-activating enzyme]-L-cysteine + [E2 ubiquitin-conjugating enzyme]-L-cysteine = [E1 ubiquitin-activating enzyme]-L-cysteine + S-ubiquitinyl-[E2 ubiquitin-conjugating enzyme]-L-cysteine.
  Evidence for the pathway: by sequence model
Member: Ubiquitin-conjugating enzyme E2 7, gene UBC7, UniProt P25868, EC 2.3.2.23
  S-ubiquitinyl-[E1 ubiquitin-activating enzyme]-L-cysteine + [E2 ubiquitin-conjugating enzyme]-L-cysteine = [E1 ubiquitin-activating enzyme]-L-cysteine + S-ubiquitinyl-[E2 ubiquitin-conjugating enzyme]-L-cysteine.
  Function: Catalyzes the covalent attachment of ubiquitin to other proteins so as to signal them for selective protein degradation. Involved in the formation of multiubiquitin chains.
  Evidence for the pathway: by sequence model
